Curated chemical-gene interactions, Comparative Toxicogenomics Database
Organism: organism not stated

The compound results in decreased activity of protein:
- STAT5B (PMID 21797253)

Interactions in context:
- the compound binds to and results in decreased activity of STAT5B protein (PMID 32227557)

Compound: fosfosal (MeSH C000380)
